MNXR158562: HMR 2676

Reaction: (R)-carnitine (MNXM1105737) [side 1] + CAR(19:0) (MNXM744585) [side 2] = (R)-carnitine (MNXM1105737) [side 2] + CAR(19:0) (MNXM744585) [side 1]
Mass and charge balanced. Transport between compartments.
Compounds:
- (R)-carnitine (MNXM1105737; chebi:16347), C7H15NO3, charge 0, SMILES C[N+](C)(C)C[C@H](O)CC(=O)[O-]
- CAR(19:0) (MNXM744585; chebi:165599), C26H51NO4, charge 0, SMILES CCCCCCCCCCCCCCCCCCC(=O)O[C@H](CC(=O)[O-])C[N+](C)(C)C

The same reaction in each source database:
- BiGG HMR_2676 (HMR 2676): L-Carnitine [mitochondrion] + Nonadecanoylcarnitine [cytosol] = L-Carnitine [cytosol] + Nonadecanoylcarnitine [mitochondrion]
